Bacterial dysbiosis drives profound changes in the gut environment of CD patients
Microbiome multi-omics analysis reveals novel biomarkers and mechanisms linked with CD etiopathology. Gerard Serrano-Gómez, et al. Biomark Res. 2025;13(NA). PMC12172205, F6

Bacterial dysbiosis drives profound changes in the gut environment of CD patients. These changes include the displacement of commensal bacteria, predominantly F. prausnitzii in healthy individuals, by dysbiotic bacterial communities dominated by F. umbilicata in CD patients. Additionally, microbial metabolic pathway activity is altered, leading to shifts in metabolite concentrations within the GI tract of affected individuals. Notably, integrative analysis of metagenomics, metatranscriptomics, and metabolomics revealed that E. coli utilizes aspartate to promote its growth and consumes propionate to express virulence factor genes such as ompA, which is involved in host adherence and invasion
